Relations of Homo sapiens SDR16C5 in HumanCyc, through Pathway Commons
The pairs below are inferred automatically from reactions and complexes. Any citations are for those, not for the pair itself.

SDR16C5 catalyses a step that follows the step catalysed by CES1 [PMID 9490062, 18926804]; CES2 [PMID 18926804]; CES4A [PMID 18926804]; CES5A [PMID 18926804]; LIPC [PMID 18926804]; PNLIP [PMID 10769148, 18926804]; RBP4 [PMID 2444024, 18926804]; RETSAT [PMID 18926804].
SDR16C5 controls consumption of all-trans-retinol [PMID 1889753, 2935875, 3013304, 9228021, 9677409, 10329026 and 4 more].
SDR16C5 controls production of all-trans-retinal [PMID 1889753, 2935875, 3013304, 9228021, 9677409, 10329026 and 4 more].